PPCDC (Homo sapiens): relations recorded in Recon X
Pathway Commons derived these pairs by rule from the database's reactions. Any PMIDs belong to those reactions, and may not test the pair.

PPCDC catalyses a step that follows the step catalysed by ACAA1 [PMID 438652, 6173037, 8584017, 10625688, 10749848, 10884298 and 6 more]; ACAA2 [PMID 438652, 6173037, 8584017, 10625688, 10749848, 10884298 and 6 more]; ACAT1 [PMID 438652, 6173037, 8584017, 10749848, 10884298, 15026425]; ACAT2 [PMID 438652, 6173037, 8584017, 10749848, 10884298, 15026425]; ACSL1 [PMID 438652, 6173037, 9784915, 10479480, 10749848, 10884298 and 1 more]; ACSL3 [PMID 438652, 6173037, 9784915, 10479480, 10749848, 10884298 and 1 more]; ACSL4 [PMID 438652, 6173037, 9784915, 10479480, 10749848, 10884298 and 1 more]; ACSL5 [PMID 438652, 6173037, 9784915, 10479480, 10749848, 10884298 and 2 more]; CFAP410 [PMID 438652, 1735445, 1988962, 2355017, 6173037, 6361812 and 4 more]; CRAT [PMID 438652, 3759988, 6173037, 10749848, 10884298, 11257506 and 1 more]; ELOVL1 [PMID 438652, 6173037, 10749848, 10884298, 10970790, 15026425]; HADHB [PMID 438652, 6173037, 8584017, 10625688, 10749848, 10884298 and 6 more]; HMGCR [PMID 438652, 2991281, 6173037, 10749848, 10884298, 15026425]; IDH1 [PMID 438652, 1735445, 1988962, 2355017, 6173037, 6361812 and 4 more]; IDH2 [PMID 438652, 1735445, 1988962, 2355017, 6173037, 6361812 and 4 more]; MARK1 [PMID 438652, 1735445, 1988962, 2355017, 6173037, 6361812 and 4 more]; MYO5B [PMID 438652, 6173037, 8584017, 10625688, 10749848, 10884298 and 6 more]; NME1 [PMID 438652, 1735445, 1988962, 2355017, 6173037, 6361812 and 4 more]; NME1-NME2 [PMID 438652, 1735445, 1988962, 2355017, 6173037, 6361812 and 4 more]; NME2 [PMID 438652, 1735445, 1988962, 2355017, 6173037, 6361812 and 4 more]; NME3 [PMID 438652, 1735445, 1988962, 2355017, 6173037, 6361812 and 4 more]; NME4 [PMID 438652, 1735445, 1988962, 2355017, 6173037, 6361812 and 4 more]; NME5 [PMID 438652, 1735445, 1988962, 2355017, 6173037, 6361812 and 4 more]; NME6 [PMID 438652, 1735445, 1988962, 2355017, 6173037, 6361812 and 4 more]; NME7 [PMID 438652, 1735445, 1988962, 2355017, 6173037, 6361812 and 4 more].
PPCDC catalyses a step that follows the step catalysed by PFKL [PMID 438652, 1735445, 1988962, 2355017, 6173037, 6361812 and 4 more]; PFKM [PMID 438652, 1735445, 1988962, 2355017, 6173037, 6361812 and 4 more]; PFKP [PMID 438652, 1735445, 1988962, 2355017, 6173037, 6361812 and 4 more]; PKLR [PMID 438652, 1735445, 1988962, 2355017, 6173037, 6361812 and 4 more]; PKM [PMID 438652, 1735445, 1988962, 2355017, 6173037, 6361812 and 4 more]; PPCS [PMID 11923312, 12906824, 15581364]; RPL36A [PMID 11923312, 12906824, 15893380]; SLC27A2 [PMID 438652, 6173037, 9784915, 10479480, 10749848, 10884298 and 1 more]; SLC27A5 [PMID 438652, 6173037, 6639941, 10749848, 10884298, 15026425]; SOAT1 [PMID 438652, 6173037, 8407899, 10749848, 10884298, 15026425 and 1 more].
PPCDC catalyses a step that precedes the step catalysed by ACAA1 [PMID 438652, 6173037, 8584017, 10749848, 10884298, 15026425]; ACAA2 [PMID 438652, 6173037, 8584017, 10749848, 10884298, 15026425]; ACAT1 [PMID 438652, 6173037, 8584017, 10749848, 10884298, 15026425]; ACAT2 [PMID 438652, 6173037, 8584017, 10749848, 10884298, 15026425]; ACSL1 [PMID 438652, 6173037, 9784915, 10479480, 10749848, 10884298 and 1 more]; ACSL3 [PMID 438652, 6173037, 9784915, 10479480, 10749848, 10884298 and 1 more]; ACSL4 [PMID 438652, 6173037, 9784915, 10479480, 10749848, 10884298 and 1 more]; ACSL5 [PMID 438652, 6173037, 9784915, 10479480, 10749848, 10884298 and 2 more]; ALDH1A3 [PMID 11579996, 11923312, 11946484]; ALDH3A1 [PMID 11579996, 11923312, 11946484]; ALDH3B1 [PMID 11579996, 11923312, 11946484]; ALDH3B2 [PMID 11579996, 11923312, 11946484]; CFAP410 [PMID 438652, 1735445, 1988962, 2355017, 6173037, 6361812 and 4 more]; COASY [PMID 11923312, 11994049, 14514684, 15581364]; CRAT [PMID 438652, 3759988, 6173037, 10749848, 10884298, 11257506 and 1 more]; HADHB [PMID 438652, 6173037, 8584017, 10749848, 10884298, 15026425]; IDH1 [PMID 438652, 1735445, 1988962, 2355017, 6173037, 6361812 and 4 more]; IDH2 [PMID 438652, 1735445, 1988962, 2355017, 6173037, 6361812 and 4 more]; MARK1 [PMID 438652, 1735445, 1988962, 2355017, 6173037, 6361812 and 4 more]; MYO5B [PMID 438652, 6173037, 8584017, 10749848, 10884298, 15026425]; NME1 [PMID 438652, 1735445, 1988962, 2355017, 6173037, 6361812 and 4 more]; NME1-NME2 [PMID 438652, 1735445, 1988962, 2355017, 6173037, 6361812 and 4 more]; NME2 [PMID 438652, 1735445, 1988962, 2355017, 6173037, 6361812 and 4 more]; NME3 [PMID 438652, 1735445, 1988962, 2355017, 6173037, 6361812 and 4 more]; NME4 [PMID 438652, 1735445, 1988962, 2355017, 6173037, 6361812 and 4 more].
PPCDC catalyses a step that precedes the step catalysed by NME5 [PMID 438652, 1735445, 1988962, 2355017, 6173037, 6361812 and 4 more]; NME6 [PMID 438652, 1735445, 1988962, 2355017, 6173037, 6361812 and 4 more]; NME7 [PMID 438652, 1735445, 1988962, 2355017, 6173037, 6361812 and 4 more]; PFKL [PMID 438652, 1735445, 1988962, 2355017, 6173037, 6361812 and 4 more]; PFKM [PMID 438652, 1735445, 1988962, 2355017, 6173037, 6361812 and 4 more]; PFKP [PMID 438652, 1735445, 1988962, 2355017, 6173037, 6361812 and 4 more]; PKLR [PMID 438652, 1735445, 1988962, 2355017, 6173037, 6361812 and 4 more]; PKM [PMID 438652, 1735445, 1988962, 2355017, 6173037, 6361812 and 4 more]; SGPL1 [PMID 11923312, 13163064, 15105273, 15659606]; SLC27A2 [PMID 438652, 6173037, 9784915, 10479480, 10749848, 10884298 and 1 more]; SLC27A5 [PMID 438652, 6173037, 6639941, 10749848, 10884298, 15026425].
PPCDC controls consumption of N-[(R)-4-phosphonatopantothenoyl]-L-cysteinate(3-) [PMID 11923312, 15581364]; adenosine 5'-monophosphate [PMID 438652, 6173037, 10749848, 10884298, 15026425]; chenodeoxycholate [PMID 438652, 6173037, 10749848, 10884298, 15026425]; chenodeoxycholoyl-CoA [PMID 438652, 6173037, 10749848, 10884298, 15026425]; coenzyme A(4-) [PMID 438652, 6173037, 10749848, 10884298, 15026425].
PPCDC controls production of adenosine 5'-monophosphate [PMID 438652, 6173037, 10749848, 10884298, 15026425]; chenodeoxycholate [PMID 438652, 6173037, 10749848, 10884298, 15026425]; chenodeoxycholoyl-CoA [PMID 438652, 6173037, 10749848, 10884298, 15026425]; coenzyme A(4-) [PMID 438652, 6173037, 10749848, 10884298, 15026425]; pantetheine 4'-phosphate(2-) [PMID 11923312].